Argatroban Action Pathway
Source: PathBank, through Pathway Commons. Organism: Homo sapiens.
These relations were computed from reaction records, so a cited paper may support only one of the underlying steps.

Relations between its molecules:
- Each of F13A1, F13B changes the state of FGA, FGB, FGG.
- vitamin K epoxide is consumed under control of GGCX; VKORC1 [PMID 23928358, 29581108].
- vitamin K epoxide is used to produce phylloquinone.
- Each of GGCX, VKORC1 controls production of phylloquinone.
- Found in complexes with one another: FGA, FGB, FGG [PMID 19296670].
- Found in complexes with one another: F13A1, F13B [PMID 12524220, 14681455, 27363989].
- Found in complexes with one another: F3, F7 [PMID 7662667, 12787023].
- Found in complexes with one another: F8, F9.

Genes (11): F13A1, F13B, F3, F7, F8, F9, FGA, FGB, FGG, GGCX, VKORC1
Small molecules (2): phylloquinone; vitamin K epoxide